Biological role of the cGAS-STING signaling pathway
STING signaling pathway: An oasis in the glioblastoma immune desert. Yafei Wang, et al. Theranostics. 2026;16(7). PMC12846729, F1

The biological role of the cGAS-STING signaling pathway. A: The canonical STING signaling pathway. cGAS binds to cytosolic dsDNA, leading to the synthesis of cGAMP. cGAMP then binds and activates STING, triggering the trafficking of STING from ER to Golgi, where it assembles the TBK1-IRF3 and IKK complexes. TBK1-phosphorylated IRF3 induces type I IFNs/ISGs, while the IKK-NF-κB (RelA/p50) axis promotes proinflammatory cytokine transcription, thereby supporting antitumor immunity. B: The “non-canonical” STING signaling pathway. cGAMP additionally activates a non-canonical STING-PERK-eIF2α pathway, wherein STING activates the ER stress kinase PERK. PERK activation leads to eIF2α phosphorylation, which enables translation of specific mRNAs that encode ATF4. Besides, STING activation triggers the non-canonical NF-κB (RelB/p52) signaling pathway, which in turn prevents RelA recruitment. These non-canonical pathways are critical for redox reactions, amino acid metabolism, organ fibrosis, and cellular senescence. cGAS: cyclic GMP-AMP synthase; dsDNA: double-stranded DNA; ER: endoplasmic reticulum; Golgi: Golgi apparatus; IKK complex: IκB kinase complex; TBK1: TANK-binding kinase 1; IRF3: interferon regulatory factor 3; ISGs: IFN-stimulated genes; PERK: protein kinase RNA-like ER kinase; ATF4: activating transcription factor 4

Text mining of the figure suggests these Homo sapiens genes: CGAS, IRF3, TBK1, RELA, EIF2A, RELB, ATF4
